Published model iSyn669: Reactions with no subsystem (part 3 of 3)
Organism: an organism that the file does not name
853 reactions.

- bilirubin → Bilibm in the cell. Bilibm, no gene assigned.
- NADH + biliverdin → H+ + NAD+ + bilirubin in the cell. 1.3.1.24b, no gene assigned.
- ATP + cob(I)yrinate a,c-diamide → PPPi + adenosyl-cobyrinate a,c-diamide in the cell. 2.5.1.17a, no gene assigned.
- H2O + 2 PPPi → 3 diphosphate in the cell. PPPi, no gene assigned.
- 2 CO2 + 2 riboflavin → 3 O2 + 4 dimethylbenzimidazole in the cell. benzimidazole, no gene assigned.
- dimethylbenzimidazole + nicotinate nucleotide ⇌ alpha-ribazole-5'-P + nicotinate in the cell. 2.4.2.21, no gene assigned.
- 6,7-dimethyl-8-(1-D-ribityl)lumazine + UQ → 7-Hydroxy-6-methyl-8-ribityl lumazine + UQH2 in the cell. lumazine, no gene assigned.
- cob(II)yrinate a,c-diamide → CobIIbm in the cell. CobIIbm, no gene assigned.
- 10-formyl-tetrahydrofolate + H2O + L-methionyl-tRNAfmet → N-formyl-L-methionyl-tRNAfmet + tetrahydrofolate in the cell. 2.1.2.9a, no gene assigned.
- 5,10-methenyltetrahydrofolate + H2O ⇌ 5-formyl-tetrahydrofolate in the cell. 2.1.2.10b, no gene assigned.
- 5-formyl-tetrahydrofolate + ATP → 5,10-methenyltetrahydrofolate + ADP + phosphate O4P in the cell. 6.3.3.2, no gene assigned.
- 5,10-methylene-THF + NADPH → 5-methyl-THF + H+ + NADP+ in the cell. 1.5.1.20a, no gene assigned.
- 5-methyl-THF + H+ + NAD+ ⇌ 5,10-methylene-THF + NADH in the cell. 1.5.1.20b, no gene assigned.
- 2-keto-isovalerate + 5,10-methylene-THF + H2O → 2-dehydropantoate + tetrahydrofolate in the cell. 2.1.2.11, no gene assigned.
- H+ + NADP+ + R-pantoate ⇌ 2-dehydropantoate + NADPH in the cell. 1.1.1.169, no gene assigned.
- H+ + [H protein]-dihydrolipoyllysine C8H16NOS2R + NAD+ → H-protein-lipoyllysine + NADH in the cell. 1.8.1.4c, no gene assigned.
- O2 + pyridoxine-5'-phosphate → H2O2 + pyridoxal 5'-phosphate in the cell. 1.4.3.5a, no gene assigned.
- H2O + H+ + NAD+ + acetaldehyde ⇌ NADH + acetate in the cell. 1.2.1.3c, no gene assigned.
- ATP + acetate + CoA ⇌ AMP + acetyl-CoA + diphosphate in the cell. 6.2.1.1, no gene assigned.
- H2O + acetyl-CoA + oxaloacetate ⇌ citrate + CoA in the cell. 2.3.3.1, no gene assigned.
- citrate ⇌ H2O + cis-aconitate in the cell. 4.2.1.3a, no gene assigned.
- H2O + cis-aconitate ⇌ D-isocitrate in the cell. 4.2.1.3b, no gene assigned.
- D-isocitrate → glyoxylate + succinate in the cell. 4.1.3.1, no gene assigned.
- H2O + acetyl-CoA + glyoxylate ⇌ CoA + malate in the cell. 2.3.3.9, no gene assigned.
- H+ + NAD+ + malate ⇌ NADH + oxaloacetate in the cell. 1.1.1.37, no gene assigned.
- H2O + oxaloacetate + propionyl-CoA → (2S,3S)-2-methylcitrate + CoA in the cell. 2.3.3.5, no gene assigned.
- H+ + NAD+ + malate → CO2 + NADH + pyruvate in the cell. 1.1.1.38, no gene assigned.
- ATP + H2O + pyruvate → AMP + phosphate O4P + phosphoenolpyruvate in the cell. 2.7.9.2, no gene assigned.
- 2-phosphoglycerate ⇌ H2O + phosphoenolpyruvate in the cell. 4.2.1.11, no gene assigned.
- ADP + phosphoenolpyruvate → ATP + pyruvate in the cell. 2.7.1.40a, no gene assigned.
- D-4-hydroxy-2-keto-glutarate ⇌ glyoxylate + pyruvate in the cell. 4.1.3.16, no gene assigned.
- pyruvate → 2-acetolactate in the cell. 2.2.1.6d, no gene assigned.
- 2-acetolactate + NADPH → 2,3-dihydroxy-isovalerate + H+ + NADP+ in the cell. 1.1.1.86a, no gene assigned.
- 2,3-dihydroxy-isovalerate → 2-keto-isovalerate + H2O in the cell. 4.2.1.9a, no gene assigned.
- 2-keto-isovalerate + H2O + acetyl-CoA → 2-isopropylmalate + CoA in the cell. 2.3.3.13, no gene assigned.
- 2-isopropylmalate ⇌ H2O + isopropylmaleate in the cell. 4.2.1.33a, no gene assigned.
- 3-isopropylmalate ⇌ H2O + isopropylmaleate in the cell. 4.2.1.33b, no gene assigned.
- 2-acetolactate + NADPH → 2,3-dihydroxy-3-methylbutanoate + H+ + NADP+ in the cell. 1.1.1.86, no gene assigned.
- 2,3-dihydroxy-3-methylbutanoate → 2-keto-isovalerate + H2O in the cell. 4.2.1.9, no gene assigned.
- dATP + pyruvate ⇌ dADP + phosphoenolpyruvate in the cell. 2.7.1.40b, no gene assigned.
- ATP + dADP ⇌ ADP + dATP in the cell. 2.7.4.6a, no gene assigned.
- dAMP + dATP ⇌ 2 dADP in the cell. 2.7.4.3b, no gene assigned.
- dATP → dATPbm in the cell. dATP, no gene assigned.
- GTP + pyruvate ⇌ GDP + phosphoenolpyruvate in the cell. 2.7.1.40c, no gene assigned.
- dGTP + pyruvate ⇌ dGDP + phosphoenolpyruvate in the cell. 2.7.1.40d, no gene assigned.
- ATP + dGMP ⇌ ADP + dGDP in the cell. 2.7.4.8b, no gene assigned.
- ATP + dGDP ⇌ ADP + dGTP in the cell. 2.7.4.6d, no gene assigned.
- H2O + dGTP → deoxyguanosine + diphosphate in the cell. 3.1.5.1, no gene assigned.
- H2O + dGTP → dGMP + diphosphate in the cell. 3.6.1.19d, no gene assigned.
- dGTP → dGTPbm in the cell. dGTP, no gene assigned.
- CO2 + H2O + phosphoenolpyruvate → oxaloacetate + phosphate O4P in the cell. 4.1.1.31, no gene assigned.
- chorismate ⇌ 4-hydroxybenzoate + pyruvate in the cell. 4.1.3.40, no gene assigned.
- 4-hydroxybenzoate + all-trans-octaprenyl diphosphate → 3-octaprenyl-4-hydroxybenzoate + diphosphate in the cell. 2.5.1.-c, no gene assigned.
- 3-octaprenyl-4-hydroxybenzoate → 2-octaprenylphenol + CO2 in the cell. 4.1.1.-a, no gene assigned.
- 2 2-octaprenylphenol + O2 ⇌ 2 2-octaprenyl-6-hydroxyphenol in the cell. OCTAPRENYLPHENOL-HYDROX-RXN, no gene assigned.
- lipoate acetyltransferase N6-(lipoyl)lysine + pyruvate ⇌ CO2 + lipoate acetyltransferase N6-(S-acetyldihydrolipoyl)lysine in the cell. 1.2.4.1, no gene assigned.
- acetyl-CoA + lipoate acetyltransferase N6-(dihydrolipoyl)lysine ⇌ CoA + lipoate acetyltransferase N6-(S-acetyldihydrolipoyl)lysine in the cell. 2.3.1.12, no gene assigned.
- ATP + HCO3- + H+ + acetyl-CoA → ADP + malonyl-CoA + phosphate O4P in the cell. 6.4.1.2, no gene assigned.
- acetyl-CoA + acyl-carrier protein HSR → CO2 + an acetyl-ACP in the cell. 2.3.1.179a, no gene assigned.
- acetyl-CoA + acyl-carrier protein HSR → CO2 + an acetyl-ACP in the cell. 2.3.1.180a, no gene assigned.
- 2 acetyl-CoA ⇌ acetoacetyl-CoA + CoA in the cell. 2.3.1.9, no gene assigned.
- NADH + acetaldehyde → H+ + NAD+ + ethanol in the cell. 1.1.1.1, no gene assigned.
- NADPH + acetaldehyde → H+ + NADP+ + ethanol in the cell. 1.1.1.2, no gene assigned.
- S-adenosyl-L-methionine + cobalt-precorrin-5B → S-adenosyl-L-homocysteine + cobalt-precorrin-6A in the cell. RXN-8764, no gene assigned.
- NADPH + cobalt-precorrin-6A ⇌ H+ + NADP+ + cobalt-precorrin-6B in the cell. 1.3.1.54a, no gene assigned.
- S-adenosyl-L-methionine + cobalt-precorrin-6B → S-adenosyl-L-homocysteine + cobalt-precorrin-7 in the cell. RXN-8766, no gene assigned.
- S-adenosyl-L-methionine + cobalt-precorrin-7 → CO2 + S-adenosyl-L-homocysteine + cobalt-precorrin-8x in the cell. RXN-8767, no gene assigned.
- cobalt-precorrin-8x ⇌ cobyrinate in the cell. RXN-8768, no gene assigned.
- S-adenosyl-L-methionine + demethylmenaquinone-8 → S-adenosyl-L-homocysteine + menaquinone-8 in the cell. 2.1.1.-a, no gene assigned.
- S-adenosyl-L-methionine + demethylphylloquinone → S-adenosyl-L-homocysteine + phylloquinone in the cell. 2.1.1.-b, no gene assigned.
- 2 S-adenosyl-L-methionine + coproporphyrinogen III → 2 5'-deoxyadenosine + 2 CO2 + 2 L-methionine + protoporphyrinogen-IX in the cell. 1.3.99.22, no gene assigned.
- O2 + protoporphyrinogen-IX → 3 H2O + protoporphyrin IX in the cell. 1.3.3.4, no gene assigned.
- ATP + H2O + Mg2+ + protoporphyrin IX → ADP + 2 H+ + Mg-protoporphyrin + phosphate O4P in the cell. 6.6.1.1, no gene assigned.
- Mg-protoporphyrin + S-adenosyl-L-methionine → Mg-protoporphyrin monomethyl ester + S-adenosyl-L-homocysteine in the cell. 2.1.1.11, no gene assigned.
- Mg-protoporphyrin monomethyl ester + Zn2+ → Mg2+ + Zn-Bacterio-chlorophyll a in the cell. Zn-Bacterio-chlorophyll-a, no gene assigned.
- Zn-Bacterio-chlorophyll a → BacChlabm in the cell. BacChlabm, no gene assigned.
- Mg-protoporphyrin monomethyl ester + NADPH + O2 → 131-hydroxy-magnesium-protoporphyrin IX 13-monomethyl ester + H2O + H+ + NADP+ in the cell. 1.14.13.81a, no gene assigned.
- 131-hydroxy-magnesium-protoporphyrin IX 13-monomethyl ester + NADPH + O2 → 131-oxo-magnesium-protoporphyrin IX 13-monomethyl ester + 2 H2O + H+ + NADP+ in the cell. 1.14.13.81b, no gene assigned.
- 131-oxo-magnesium-protoporphyrin IX 13-monomethyl ester + NADPH + O2 → 2 H2O + H+ + NADP+ + divinyl protochlorophyllide a in the cell. 1.14.13.81c, no gene assigned.
- NADPH + divinyl protochlorophyllide a → H+ + NADP+ + divinylchlorophyllide a in the cell. 1.3.1.33a, no gene assigned.
- NADPH + divinylchlorophyllide a ⇌ H+ + NADP+ + chlorophyllide a in the cell. 1.3.1.75a, no gene assigned.
- chlorophyllide a + phytyl diphosphate → chlorophyll a + diphosphate in the cell. 2.5.1.62, no gene assigned.
- H2O + chlorophyll a → 4 H+ + chlorophyll b in the cell. Chlb, no gene assigned.
- chlorophyll b → Chlbbm in the cell. Chlbbm, no gene assigned.
- chlorophyll a → pheophytins in the cell. Pheo, no gene assigned.
- pheophytins → Pheobm in the cell. Pheobm, no gene assigned.
- chlorophyll a → Chlabm in the cell. Chlabm, no gene assigned.
- NADPH + divinyl protochlorophyllide a → H+ + NADP+ + monovinyl protochlorophyllide a in the cell. 1.3.1.75b, no gene assigned.
- monovinyl protochlorophyllide a + phytyl diphosphate → bacterio-chlorophylls in the cell. BacChl, no gene assigned.
- bacterio-chlorophylls → BacChlsbm in the cell. BacChlsbm, no gene assigned.
- monovinyl protochlorophyllide a + phytyl diphosphate → bacterio-pheophytins in the cell. BacPheo, no gene assigned.
- bacterio-pheophytins → BacPheobm in the cell. BacPheobm, no gene assigned.
- NADPH + monovinyl protochlorophyllide a → H+ + NADP+ + chlorophyllide a in the cell. 1.3.1.33b, no gene assigned.
- ATP + monovinyl protochlorophyllide a → ADP + chlorophyllide a in the cell. 1.18.-.-, no gene assigned.
- divinyl protochlorophyllide a → divinylchlorophyll a in the cell. dChla, no gene assigned.
- divinylchlorophyll a → chlorophyll a in the cell. Chla, no gene assigned.
- S-adenosyl-L-methionine + uroporphyrinogen-III → S-adenosyl-L-homocysteine + precorrin-1 in the cell. 2.1.1.107a, no gene assigned.
- S-adenosyl-L-methionine + precorrin-1 → S-adenosyl-L-homocysteine + precorrin-2 in the cell. 2.1.1.107b, no gene assigned.
- Co2+ + precorrin-2 ⇌ 2 H+ + cobalt-precorrin-2 in the cell. 4.99.1.3, no gene assigned.
- S-adenosyl-L-methionine + precorrin-3B → S-adenosyl-L-homocysteine + precorrin-4 in the cell. 2.1.1.131b, no gene assigned.
- S-adenosyl-L-methionine + precorrin-4 → S-adenosyl-L-homocysteine + precorrin-5 in the cell. 2.1.1.133b, no gene assigned.
- 2-methyl-6-phytylquinol + S-adenosyl-L-methionine → 2,3-dimethyl-5-phytylquinol + S-adenosyl-L-homocysteine in the cell. PhytQnol, no gene assigned.
- 2,3-dimethyl-5-phytylquinol → gamma-tocopherol in the cell. VTE1a, no gene assigned.
- S-adenosyl-L-methionine + gamma-tocopherol → S-adenosyl-L-homocysteine + alpha-tocopherol in the cell. GTMTa, no gene assigned.
- alpha-tocopherol → aTphbm in the cell. aTphbm, no gene assigned.
- S-adenosyl-L-methionine + delta-tocopherol → S-adenosyl-L-homocysteine + beta-tocopherol in the cell. GTMTb, no gene assigned.
- beta-tocopherol → alpha-tocopherol in the cell. VitE, no gene assigned.
- 2 S-adenosyl-L-methionine + dethiobiotin + hydrogen sulfide H2s → 2 5'-deoxyadenosine + 2 L-methionine + biotin in the cell. 2.8.1.6, no gene assigned.
- ATP + BCCP + biotin → AMP + biotin-BCCP (monomer) + diphosphate in the cell. 6.3.4.15, no gene assigned.
- 2 biotin-BCCP (monomer) ⇌ a biotin-BCCP (dimer) in the cell. RXN-7101, no gene assigned.
- S-adenosyl-L-methionine + cycloartenol → (24R)-24-methylcycloarta-25-en-3-beta-ol + S-adenosyl-L-homocysteine in the cell. 2.1.1.142, no gene assigned.
- dTTP → dTTPbm in the cell. dTTP, no gene assigned.
- H2O + H+ + NAD+ + inosine-5'-phosphate ⇌ NADH + xanthosine-5-phosphate in the cell. 1.1.1.205, no gene assigned.
- ATP + nicotinate nucleotide → deamido-NAD + diphosphate in the cell. 2.7.7.18a, no gene assigned.
- 2-ketoglutarate + isochorismate → 2-succinyl-6-hydroxy-2,4-cyclohexadiene-1-carboxylate + CO2 + pyruvate in the cell. 2.5.1.64, no gene assigned.
- 2-succinyl-6-hydroxy-2,4-cyclohexadiene-1-carboxylate → H2O + o-succinylbenzoate in the cell. 4.2.1.113, no gene assigned.
- ATP + CoA + o-succinylbenzoate → AMP + O-succinylbenzoyl-CoA + diphosphate in the cell. 6.2.1.26, no gene assigned.
- O-succinylbenzoyl-CoA ⇌ 1,4-dihydroxy-2-naphthoate + CoA in the cell. 4.1.3.36, no gene assigned.
- 1,4-dihydroxy-2-naphthoate + all-trans-octaprenyl diphosphate → CO2 + demethylmenaquinone-8 + diphosphate in the cell. 2.5.1.-a, no gene assigned.
- 1,4-dihydroxy-2-naphthoate + phytyl diphosphate → CO2 + demethylphylloquinone + diphosphate in the cell. 2.5.1.-b, no gene assigned.
- H+ + NADP+ + glutamate-1-semialdehyde ⇌ L-glutamyl-tRNAGlu + NADPH in the cell. tRNA 1.2.1.70, no gene assigned.
- chorismate ⇌ prephenate in the cell. 5.4.99.5, no gene assigned.
- prephenate ⇌ CO2 + H2O + phenylpyruvate in the cell. 4.2.1.51, no gene assigned.
- H+ + NAD+ + prephenate ⇌ 4-hydroxyphenylpyruvate + CO2 + NADH in the cell. 1.3.1.12, no gene assigned.
- 4-hydroxyphenylpyruvate + O2 → CO2 + homogentisate in the cell. 1.13.11.27, no gene assigned.
- chorismate → isochorismate in the cell. 5.4.4.2, no gene assigned.
- O2 + dihydroorotate ⇌ H2O2 + orotate in the cell. 1.3.3.1, no gene assigned.
- ATP + UDP ⇌ ADP + UTP in the cell. 2.7.4.6e, no gene assigned.
- UTP → RNAn1 + diphosphate in the cell. 2.7.7.6c, no gene assigned.
- PSI + cit c* + photonI → PSI* + cit c in the cell. PSIaltern, no gene assigned.
- cit c + citb6f* → cit c* + citb6f in the cell. cit c, no gene assigned.
- 4 H+ + O2 + 4 cit c* → 2 H2O + 4 H+_thylac + 4 cit c in the cell. 1.9.3.1, no gene assigned.
- 7 H+ + NADH + UQ → 4 H+_thylac + NAD+ + UQH2 in the cell. 1.6.5.3, no gene assigned.
- 7 H+ + NADH + UQ → 4 H+_thylac + NAD+ + UQH2 in the cell. 1.6.99.3, no gene assigned.
- PC + citb6f* → PC* + citb6f in the cell. 1.10.99.1, no gene assigned.
- dihydroxy-acetone phosphate → methylglyoxal + phosphate O4P in the cell. 4.2.3.3, no gene assigned.
- fructose-1-phosphate ⇌ dihydroxy-acetone phosphate + glyceraldehyde in the cell. 4.1.2.13c, no gene assigned.
- H2O + fructose-1,6-bisphosphate → fructose-6-phosphate + phosphate O4P in the cell. 3.1.3.11, no gene assigned.
- D-glucono-delta-lactone-6-phosphate + NADPH → H+ + NADP+ + beta-D-glucose-6-phosphate in the cell. 1.1.1.49, no gene assigned.
- D-glucono-delta-lactone-6-phosphate + H2O → 6-phospho-D-gluconate in the cell. 3.1.1.31, no gene assigned.
- 6-phospho-D-gluconate + H+ + NADP+ → CO2 + D-ribulose-5-phosphate + NADPH in the cell. 1.1.1.44, no gene assigned.
- D-ribulose-5-phosphate ⇌ D-xylulose-5-phosphate in the cell. 5.1.3.1, no gene assigned.
- D-ribose-5-phosphate ⇌ D-ribulose-5-phosphate in the cell. 5.3.1.6, no gene assigned.
- ATP + D-ribulose-5-phosphate → ADP + D-ribulose-1,5-bisphosphate in the cell. 2.7.1.19, no gene assigned.
- CO2 + D-ribulose-1,5-bisphosphate + H2O → 2 3-phosphoglycerate + 2 H+ in the cell. 4.1.1.39, no gene assigned.
- 3-phosphoglycerate ⇌ 2-phosphoglycerate in the cell. 5.4.2.1, no gene assigned.
- 3-phosphoglycerate + H+ + NAD+ → 3-phospho-hydroxypyruvate + NADH in the cell. 1.1.1.95, no gene assigned.
- D-ribulose-5-phosphate → 3,4-dihydroxy-2-butanone-4-P + formate in the cell. DIOHBUTANONEPSYN-RXN, no gene assigned.
- 2-keto-3-deoxy-6-phospho-gluconate → D-glyceraldehyde-3-phosphate + pyruvate in the cell. 4.1.2.14, no gene assigned.
- L,L-diaminopimelate ⇌ meso-diaminopimelate in the cell. 5.1.1.7, no gene assigned.
- meso-diaminopimelate → CO2 + L-lysine in the cell. 4.1.1.20, no gene assigned.
- 2-amino-3-oxobutanoate ⇌ CO2 + aminoacetone in the cell. THREOSPON-RXN, no gene assigned.
- → H+ + L-glutamate in the cell. transport TRANS-RXN59G-639, no gene assigned. Closed in the default model.
- D-glutamine + H2O → D-glutamate + ammonia H3N in the cell. 3.5.1.2b, no gene assigned.
- N-(5'-phosphoribosyl)-anthranilate ⇌ 1-(o-carboxyphenylamino)-1'-deoxyribulose-5'-phosphate in the cell. 5.3.1.24, no gene assigned.
- 1-(o-carboxyphenylamino)-1'-deoxyribulose-5'-phosphate → CO2 + H2O + indole-3-glycerol-phosphate in the cell. 4.1.1.48, no gene assigned.
- indole-3-glycerol-phosphate ⇌ Indole in the cell. 4.2.1.20b, no gene assigned.
- → H+ + L-glutamine in the cell. transport TRANS-RXN59G-245, no gene assigned. Closed in the default model.
- peptidylproline (omega = 180) → peptidylproline (omega = 0) in the cell. 5.2.1.8, no gene assigned.
- ATP + shikimate → ADP + shikimate-3-phosphate in the cell. 2.7.1.71, no gene assigned.
- 4alpha-hydroxy-tetrahydrobiopterin → H2O + dihydrobiopterin in the cell. 4.2.1.96, no gene assigned.
- H2O + phosphoribosyl-ATP → diphosphate + phosphoribosyl-AMP in the cell. 3.6.1.31, no gene assigned.
- H2O + phosphoribosyl-AMP → phosphoribosylformiminoAICAR-phosphate in the cell. 3.5.4.19, no gene assigned.
- phosphoribosylformiminoAICAR-phosphate → phosphoribulosylformimino-AICAR-P in the cell. 5.3.1.16, no gene assigned.
- 3-isopropylmalate + H+ + NAD+ → 2-isopropyl-3-oxosuccinate + NADH in the cell. 1.1.1.85, no gene assigned.
- 2-isopropyl-3-oxosuccinate ⇌ 2-ketoisocaproate + CO2 in the cell. RXN-7800, no gene assigned.
- H2O + NADP+ + succinate semialdehyde → H+ + NADPH + succinate in the cell. 1.2.1.16, no gene assigned.
- H2O + creatinine → creatine in the cell. 3.5.2.10, no gene assigned.
- orotidine-5'-phosphate → CO2 + UMP in the cell. 4.1.1.23, no gene assigned.
- H2O + cytosine → ammonia H3N + uracil in the cell. 3.5.4.1a, no gene assigned.
- ATP + dCMP ⇌ ADP + dCDP in the cell. 2.7.4.14c, no gene assigned.
- ATP + dCDP ⇌ ADP + dCTP in the cell. 2.7.4.6g, no gene assigned.
- H2O + dCTP → ammonia H3N + dUTP in the cell. 3.5.4.13b, no gene assigned.
- ATP + dUDP ⇌ ADP + dUTP in the cell. 2.7.4.6h, no gene assigned.
- H2O + dUTP → dUMP + diphosphate in the cell. 3.6.1.19f, no gene assigned.
- ATP + dUMP ⇌ ADP + dUDP in the cell. 2.7.4.9b, no gene assigned.
- dUTP → dUTPbm in the cell. dUTP, no gene assigned.
- dCTP → dCTPbm in the cell. dCTP, no gene assigned.
- H2O + thymine → 5-methylcytosine + ammonia H3N in the cell. 3.5.4.1b, no gene assigned.
- ATP + D-ribose-5-phosphate → 5-phosphoribosyl 1-pyrophosphate + AMP in the cell. 2.7.6.1, no gene assigned.
- ATP + dIDP ⇌ ADP + dITP in the cell. 2.7.4.6b, no gene assigned.
- H2O + dITP → dIMP + diphosphate in the cell. 3.6.1.19g, no gene assigned.
- H2O + XTP → diphosphate + xanthosine in the cell. 3.6.1.19b, no gene assigned.
- AMP + ATP ⇌ 2 ADP in the cell. 2.7.4.3a, no gene assigned.
- ATP + H2O → ADP + phosphate O4P in the cell. 3.6.1.15, no gene assigned.
- ATP → RNAn1 + diphosphate in the cell. 2.7.7.6a, no gene assigned.
- GTP + H2O → GMP + diphosphate in the cell. 3.6.1.19c, no gene assigned.
- ATP + GDP ⇌ ADP + GTP in the cell. 2.7.4.6c, no gene assigned.
- GTP → RNAn1 + diphosphate in the cell. 2.7.7.6b, no gene assigned.
- ATP → cyclic-AMP + diphosphate in the cell. 4.6.1.1, no gene assigned.
- GTP → cyclic-GMP + diphosphate in the cell. 4.6.1.2, no gene assigned.
- 4-amino-5-imidazole carboxylate ⇌ 4-aminoimidazole + CO2 in the cell. 4.1.1.-b, no gene assigned.
- GTP + H2O → 7,8-dihydroneopterin triphosphate + formate in the cell. 3.5.4.16, no gene assigned.
- 7,8-dihydroneopterin triphosphate + H2O ⇌ dihydroneopterin phosphate + diphosphate in the cell. 3.6.1.-a, no gene assigned.
- 7,8-dihydroneopterin triphosphate → 6-pyruvoyl-5,6,7,8-tetrahydropterin + diphosphate in the cell. 4.2.3.12, no gene assigned.
- 2 NADP+ + tetrahydrobiopterin → 6-pyruvoyl-5,6,7,8-tetrahydropterin + H+ + 2 NADPH in the cell. 1.1.1.153, no gene assigned.
- H2O + diphosphate → 2 phosphate O4P in the cell. 3.6.1.1, no gene assigned.
- ATP + diphosphate → ADP + PPPi in the cell. 2.7.4.1, no gene assigned.
- NADPH → NADPH2 in the cell. NADPH2, no gene assigned.
- 2 H+ + NADPH2 ⇌ H2 in the cell. 1.12.1.3, no gene assigned.
- NADPH + PC → H+ + NADP+ + PC* in the cell. NDH1, no gene assigned.
- H2O + N-acetyl-L-ornithine → L-ornithine + acetate in the cell. 3.5.1.14, no gene assigned.
- H2CO3 ⇌ CO2 + H2O in the cell. 4.2.1.1a, no gene assigned.
- H2O + N-acetylputrescine + O2 → H2O2 + N4-acetylaminobutanal + ammonia H3N in the cell. 1.4.3.4, no gene assigned.
- H2O + H+ + N4-acetylaminobutanal + NAD+ ⇌ N4-acetylaminobutanoate + NADH in the cell. 1.2.1.3a, no gene assigned.
- 4-aminobutanal + H2O + H+ + NAD+ ⇌ 4-aminobutanoate + NADH in the cell. 1.2.1.3b, no gene assigned.
- 4-Guanidinobutanamide + H2O → 4-Guanidinobutanoate + ammonia H3N in the cell. 3.5.1.4, no gene assigned.
- 2 nitric oxide + reduced acceptor → H2O + acceptor + nitrous oxide in the cell. 1.7.99.7, no gene assigned.
- ATP + nicotinamide mononucleotide → H+ + NAD+ + diphosphate in the cell. 2.7.7.1b, no gene assigned.
- ATP + nicotinamide mononucleotide → H+ + NAD+ + diphosphate in the cell. 2.7.7.18b, no gene assigned.
- H2O + nicotinamide mononucleotide → N-Ribosylnicotinamide + phosphate O4P in the cell. 3.1.3.5l, no gene assigned.
- ATP + NAD+ → ADP + NADP+ in the cell. 2.7.1.23, no gene assigned.
- NADPH + NAD+ → NADH + NADP+ in the cell. 1.6.1.2, no gene assigned.
- ubiquinone-8 → UQ in the cell. UQsyn, no gene assigned.
- glutamate-1-semialdehyde → 5-amino-levulinate in the cell. 5.4.3.8, no gene assigned.
- 2 5-amino-levulinate → 2 H2O + porphobilinogen in the cell. 4.2.1.24, no gene assigned.
- H2O + 4 porphobilinogen → 4 ammonia H3N + hydroxymethylbilane in the cell. 2.5.1.61, no gene assigned.
- hydroxymethylbilane → H2O + uroporphyrinogen-III in the cell. 4.2.1.75, no gene assigned.
- uroporphyrinogen-III → 4 CO2 + coproporphyrinogen I in the cell. 4.1.1.37b, no gene assigned.
- coproporphyrinogen I → 6 H+ + coproporphyrin I in the cell. coproporphyrin-I, no gene assigned.
- uroporphyrinogen-III → 6 H+ + uroporphyrin-III in the cell. uroporphyrin-III, no gene assigned.
- uroporphyrinogen-III → 4 CO2 + coproporphyrinogen III in the cell. 4.1.1.37a, no gene assigned.
- 2 H+ + O2 + coproporphyrinogen III → 2 CO2 + 2 H2O + protoporphyrinogen-IX in the cell. 1.3.3.3, no gene assigned.
- hydroxymethylbilane → H2O + uroporphyrinogen-I in the cell. uroporphyrinogen-I, no gene assigned.
- uroporphyrinogen-I → 6 H+ + uroporphyrin-I in the cell. uroporphyrin-I, no gene assigned.
- H+ + NADP+ + precorrin-6B → NADPH + precorrin-6A in the cell. 1.3.1.54b, no gene assigned.
- precorrin-8x → hydrogenobyrinate in the cell. 5.4.1.2, no gene assigned.
- ATP + cobinamide → PPPi + adenosylcobinamide in the cell. 2.5.1.17b, no gene assigned.
- GTP + 3 H2O → 2,5-diamino-6-(ribosylamino)-4-(3H)-pyrimidinone 5'-phosphate + diphosphate + formate in the cell. 3.5.4.25, no gene assigned.
- 2,5-diamino-6-(ribosylamino)-4-(3H)-pyrimidinone 5'-phosphate + H2O → 5-amino-6-(5'-phosphoribosylamino)uracil + ammonia H3N in the cell. 3.5.4.26, no gene assigned.
- 5-amino-6-(5'-phosphoribosylamino)uracil + NADPH → 5-amino-6-(5'-phosphoribitylamino)uracil + H+ + NADP+ in the cell. 1.1.1.193, no gene assigned.
- 2 H2O2 → 2 H2O + O2 in the cell. 1.11.1.6, no gene assigned.
- H+ + NAD+ + lipoate acetyltransferase N6-(dihydrolipoyl)lysine → NADH + lipoate acetyltransferase N6-(lipoyl)lysine in the cell. 1.8.1.4a, no gene assigned.
- H2O + S-lactoyl-glutathione → D-lactate + glutathione in the cell. 3.1.2.6, no gene assigned.
- D-lactate + H+ + NAD+ → NADH + pyruvate in the cell. 1.1.1.28, no gene assigned.
- alpha-D-mannose 1-phosphate ⇌ D-mannose-6-phosphate in the cell. 5.4.2.8, no gene assigned.
- GDP + alpha-D-mannose 1-phosphate → GDP-D-mannose + phosphate O4P in the cell. 2.7.7.22, no gene assigned.
- GDP-D-mannose → GDP-4-dehydro-6-deoxy-D-mannose + H2O in the cell. 4.2.1.47, no gene assigned.
- GDP-L-fucose + H+ + NADP+ ⇌ GDP-4-dehydro-6-deoxy-D-mannose + NADPH in the cell. 1.1.1.271, no gene assigned.
- GTP + alpha-D-mannose 1-phosphate → GDP-D-mannose + diphosphate in the cell. 2.7.7.13, no gene assigned.
- N-acetyl-D-glucosamine ⇌ N-acetyl-D-mannosamine in the cell. 5.1.3.8, no gene assigned.
- beta-D-glucose 1-phosphate ⇌ beta-D-glucose 6-phosphate in the cell. 5.4.2.6, no gene assigned.
- maltose + maltotriose → beta-D-glucose + maltotetraose in the cell. 2.4.1.25, no gene assigned.
- ATP + beta-D-glucose → ADP + beta-D-glucose-6-phosphate in the cell. 2.7.1.2a, no gene assigned.
- cellobiose ⇌ beta-D-glucose in the cell. 3.2.1.21a, no gene assigned.
- 1,4-beta-D-glucan_n ⇌ beta-D-glucose in the cell. 3.2.1.21b, no gene assigned.
- cellulose ⇌ 1,4-beta-D-glucan_n1 in the cell. cellulosedeg, no gene assigned.
- 1,4-beta-D-glucan_n1 + H2O ⇌ 1,4-beta-D-glucan_n + cellobiose in the cell. 3.2.1.4, no gene assigned.
- 1-hydroxy-2-methyl-2-(E)-butenyl 4-diphosphate + NADPH → H2O + H+ + NADP+ + isopentenyl diphosphate in the cell. 1.17.1.2a, no gene assigned.
- H2O + H+ + NADP+ + isopentenyl diphosphate → (E)-4-hydroxy-3-methylbut 2-en-1-yl diphosphate + NADPH in the cell. 1.17.1.2b, no gene assigned.
- isopentenyl diphosphate → dimethylallyl diphosphate in the cell. 5.3.3.2, no gene assigned.
- dimethylallyl diphosphate + isopentenyl diphosphate → diphosphate + geranyl diphosphate in the cell. 2.5.1.29b, no gene assigned.
- geranyl diphosphate + isopentenyl diphosphate → (E,E)-farnesyl diphosphate + diphosphate in the cell. 2.5.1.29c, no gene assigned.
- (E,E)-farnesyl diphosphate + isopentenyl diphosphate → all-trans-geranyl-geranyl diphosphate + diphosphate in the cell. 2.5.1.29a, no gene assigned.
- all-trans-geranyl-geranyl diphosphate → all-trans-octaprenyl diphosphate in the cell. octaprenylsyn, no gene assigned.
- a menaquinone + a ubiquinone ⇌ all-trans-geranyl-geranyl diphosphate + isopentenyl diphosphate in the cell. UbiQ, no gene assigned.
- 3 H+ + 3 NADPH + all-trans-geranyl-geranyl diphosphate → 3 NADP+ + phytyl diphosphate in the cell. 1.3.1.2, no gene assigned.
- 2 all-trans-geranyl-geranyl diphosphate → diphosphate + phytoene in the cell. 2.5.1.32, no gene assigned.
- (E,E)-farnesyl diphosphate + isopentenyl diphosphate ⇌ all-trans-geranyl-geranyl diphosphate + diphosphate in the cell. 2.5.1.31a, no gene assigned.
- all-trans-geranyl-geranyl diphosphate + 7 isopentenyl diphosphate ⇌ di-trans,poly-cis-Undecaprenyl diphosphate + 7 diphosphate in the cell. 2.5.1.31b, no gene assigned.
- (E,E)-farnesyl diphosphate → diphosphate + presqualene diphosphate in the cell. 2.5.1.21a, no gene assigned.
- NADPH + presqualene diphosphate → H+ + NADP+ + diphosphate + squalene in the cell. 2.5.1.21b, no gene assigned.
- squalene → Squalbm in the cell. Squalbm, no gene assigned.
- 2-methyl-6-phytylquinol → delta-tocopherol in the cell. VTE1b, no gene assigned.
- ATP + Lipoate → diphosphate + lipoyl-AMP in the cell. 2.7.7.63a, no gene assigned.
- UDP-D-glucose ⇌ UDP-galactose in the cell. 5.1.3.2a, no gene assigned.
- H2O + H+ + 2 NAD+ + UDP-D-glucose → 2 NADH + UDP-D-glucuronate in the cell. 1.1.1.22, no gene assigned.
- 2-propyn-1-al + H2O + H+ + NAD+ → NADH + propynoate in the cell. 1.2.1.3e, no gene assigned.
- 7,8-diaminopelargonate + ATP + CO2 → ADP + dethiobiotin + phosphate O4P in the cell. 6.3.3.3, no gene assigned.
- H2O + penicillin → penicilloic acid in the cell. 3.5.2.6, no gene assigned.
- H2O + penicillin → 6-aminopenicillanate C8H12N2O3S + acetate in the cell. 3.5.1.11, no gene assigned.
- H2O + O2 + pyridoxamine 5'-phosphate → H2O2 + ammonia H3N + pyridoxal 5'-phosphate in the cell. 1.4.3.5b, no gene assigned.
- H+ + NAD+ + O-phospho-4-hydroxy-L-threonine → (2S)-2-amino-3-oxo-4-phosphonooxybutanoate + NADH in the cell. 1.1.1.262, no gene assigned.
- (2S)-2-amino-3-oxo-4-phosphonooxybutanoate + H+ ⇌ 1-amino-propan-2-one-3-phosphate + CO2 in the cell. RXN-8447, no gene assigned.
- H2O + O-phospho-4-hydroxy-L-threonine → 4-hydroxy-L-threonine + phosphate O4P in the cell. 4.2.3.1b, no gene assigned.
- O-phospho-4-hydroxy-L-threonine → pyridoxine in the cell. VitB6, no gene assigned.
- a ubiquinone + sn-glycerol-3-phosphate → a ubiquinol + dihydroxy-acetone phosphate in the cell. 1.1.5.3, no gene assigned.
- a 2-lysophosphatidate + a fatty acyl CoA C22H35N7O17RP3s → an L-phosphatidate + CoA in the cell. 2.3.1.51, no gene assigned.
- ATP + a 1,2-diacylglycerol → ADP + an L-phosphatidate in the cell. 2.7.1.107, no gene assigned.
- D-myo-inositol (3)-monophosphate + H2O → myo-inositol + phosphate O4P in the cell. 3.1.3.25, no gene assigned.
- 1-(1-Alkenyl)-sn-glycero-3-phosphoethanolamine + H2O ⇌ 1-(1-Alkenyl)-sn-glycerol + Ethanolamine phosphate in the cell. 3.1.4.-, no gene assigned.
- dTDP-(3R)-amino-3,6-dideoxy-D-glucose ⇌ H2O + dTDP-3-amino-4,6-deoxy-3,4-dehydroglucose in the cell. 4.-.-.-, no gene assigned.
- H2O + N-Acetylmuramic acid 6-phosphate ⇌ N-Acetyl-D-glucosamine 6-phosphate + (R)-Lactate in the cell. 4.2.-.-, no gene assigned.
- AMP → AMPbm in the cell. AMP, no gene assigned.
- CMP → CMPbm in the cell. CMP, no gene assigned.
- ATP → ATPbm in the cell. ATPbm, no gene assigned.
- ADP → ADPbm in the cell. ADPbm, no gene assigned.
- → H+ + beta-D-glucose in the cell. TRANS-RXN59G-152, no gene assigned.
- CO2 + H2O ⇌ HCO3- + H+ in the cell. 4.2.1.1b, no gene assigned.
- HCO3- + H+ + cyanate ⇌ CO2 + carbamate in the cell. 4.2.1.104, no gene assigned.
- H2CO3 ⇌ HCO3- in the cell. H2CO3desprot, no gene assigned.
- NADH → H+ + NAD+ in the cell. NADHmain, no gene assigned.
- NADPH → H+ + NADP+ in the cell. NADPHmain, no gene assigned.
- → H+ + phosphate O4P in the cell. Phosphate TRANS-RXN59G-90, no gene assigned.
- ATP + H2O → ADP + 2 phosphate O4P in the cell. Phosphate TRANS-RXN59G-100, no gene assigned.
- ATP + H2O → ADP + 2 phosphate O4P in the cell. Phosphate TRANS-RXN59G-108, no gene assigned.
- ATP + H2O → ADP + phosphate O4P + Urea CH4N2O in the cell. urea TRANS-RXN59G-410, no gene assigned. Closed in the default model.
- ATP + H2O → ADP + phosphate O4P + sulfate O4s in the cell. sulfate TRANS-RXN59G-713, no gene assigned.
- ATP + sulfate O4s → adenosine 5'-phosphosulfate + diphosphate in the cell. 2.7.7.4, no gene assigned.
- ATP + adenosine 5'-phosphosulfate → ADP + phosphoadenosine-5'-phosphosulfate in the cell. 2.7.1.25, no gene assigned.
- ATP + 2 adenosine 5'-phosphosulfate → 5',5'''-diadenosine tetraphosphate + AMP + phosphate O4P + sulfite O3s in the cell. 2.7.7.53a, no gene assigned.
- ATP + H2O → ADP + nitrate NO3 + phosphate O4P in the cell. nitrate TRANS-RXN59G-237, no gene assigned.
- → NH4+ + methylamine in the cell. ammonia TRANS-RXN59G-0, no gene assigned.
- ⇌ H+ + NH4+ in the cell. ammonia TRANS-RXN59G-178, no gene assigned.
- ATP + H2O → ADP + Mg2+ + phosphate O4P in the cell. magnesium TRANS-RXN59G-340, no gene assigned.
- ATP + H2O → ADP + Zn2+ + phosphate O4P in the cell. zinc TRANS-RXN59G-813, no gene assigned.
- ATP + H2O → ADP + Co2+ + phosphate O4P in the cell. cobalt TRANS-RXN59G-71, no gene assigned.
- ATP + Co2+ + H2O + hydrogenobyrinate a,c-diamide → ADP + 2 H+ + cob(II)yrinate a,c-diamide + phosphate O4P in the cell. 6.6.1.2, no gene assigned.
- ATP + H2O → ADP + K+ + phosphate O4P in the cell. potassium 3.6.3.12, no gene assigned.
- H+ → Na+ in the cell. sodium TRANS-RXN59G-47, no gene assigned.
- H+ → Ca2+ in the cell. calcium TRANS-RXN59G-708, no gene assigned.
- ATP + H2O → ADP + Mn2+ + phosphate O4P in the cell. manganese _Mn transport, no gene assigned.
- trans-4-Hydroxy-L-proline → L-1 pyrroline-3-hydroxy-5-carboxylate in the cell. 1.5.1.12d, no gene assigned.
- L-1 pyrroline-3-hydroxy-5-carboxylate → trans-4-Hydroxy-L-proline in the cell. 1.5.1.2b, no gene assigned.
- L-1 pyrroline-3-hydroxy-5-carboxylate → L-erythro-4-hydroxy-glutamate in the cell. 1.5.1.12b, no gene assigned.
- L-erythro-4-hydroxy-glutamate → D-4-hydroxy-2-keto-glutarate in the cell. 2.6.1.1c, no gene assigned.
- L-4-hydroxy-glutamate semialdehyde ⇌ L-erythro-4-hydroxy-glutamate in the cell. 1.5.1.12c, no gene assigned.
- L-4-hydroxy-glutamate semialdehyde ⇌ L-erythro-4-hydroxy-glutamate in the cell. 1.5.99.8a, no gene assigned.
- L-1 pyrroline-3-hydroxy-5-carboxylate ⇌ L-4-hydroxy-glutamate semialdehyde in the cell. pyrroline1, no gene assigned.